HTR2C: innate immunity interactions
Curated in InnateDB. Organism: Homo sapiens.

SNTA1 physically interacts with HTR2C (physical interaction). peptide array, PMID 15123239; unspecified method, PMID 15123239